Pathway: cell wall polysaccharide biosynthesis
Organism: Mycobacterium tuberculosis (strain ATCC 25618 / H37Rv)

Class: Cell wall biogenesis

Member: Arabinogalactan biosynthesis recruiting protein Rv3789, gene Rv3789, UniProt P9WMS9
  Location: Cell inner membrane; Multi-pass membrane protein
  Function: Required for arabinosylation of arabinogalactan (AG), an essential component of the mycobacterial cell wall. Probably acts as an anchor protein recruiting AftA, the first arabinosyl transferase involved in AG biosynthesis.
  Evidence for the pathway: experimental (PMID:26369580)
Member: Decaprenyl-phosphate phosphoribosyltransferase, gene Rv3806c, UniProt P9WFR5, EC 2.4.2.45
  trans,octa-cis-decaprenyl phosphate + 5-phospho-alpha-D-ribose 1-diphosphate + H(+) => trans,octa-cis-decaprenylphospho-beta-D-ribofuranose 5-phosphate + diphosphate [RHEA:34067] PMID:15878857, PMID:18310020, PMID:38491273
  Cofactors: Mg(2+), Mn(2+), Ca(2+)
  Regulation: Phosphoribosyltransferase activity is not inhibited by ethambutol (EMB), indicating that Rv3806c is not a molecular target of EMB.
  Location: Cell inner membrane; Multi-pass membrane protein
  Evidence for the pathway: curator inference (PMID:15878857, PMID:18310020)
Member: Decaprenylphosphoryl-5-phosphoribose phosphatase, gene Rv3807c, UniProt P9WI53, EC 3.1.3.111
  trans,octa-cis-decaprenylphospho-beta-D-ribofuranose 5-phosphate + H2O => trans,octa-cis-decaprenylphospho-beta-D-ribofuranose + phosphate [RHEA:80895]
  Location: Cell membrane; Multi-pass membrane protein
  Evidence for the pathway: by similarity
Member: Galactan 5-O-arabinofuranosyltransferase, gene aftA (Rv3792), UniProt P9WN03, EC 2.4.2.46
  Adds an alpha-D-arabinofuranosyl group from trans,octacis-decaprenylphospho-beta-D-arabinofuranose at the 5-O-position of the eighth, tenth and twelfth galactofuranose unit of the galactofuranan chain of [beta-D-galactofuranosyl-(1->5)-beta-D-galactofuranosyl-(1->6)]14-beta-D-galactofuranosyl-(1->5)-beta-D-galactofuranosyl-(1->4)-alpha-L-rhamnopyranosyl-(1->3)-N-acetyl-alpha-D-glucosaminyl-diphospho-trans,octacis-decaprenol. PMID:16595677, PMID:18556798
  Regulation: Not inhibited by the anti-tuberculosis drug ethambutol (EMB).
  Location: Cell membrane; Multi-pass membrane protein
  Function: Involved in the biosynthesis of the arabinogalactan (AG) region of the mycolylarabinogalactan-peptidoglycan (mAGP) complex, an essential component of the mycobacterial cell wall. Catalyzes the addition of the first key arabinofuranosyl (Araf) residue from the sugar donor decaprenyl-phospho-arabinose (DPA) on the C-5 of a 6-linked galactofuranosyl (Galf) of the galactan domain, thus 'priming' the galactan for further elaboration by other arabinofuranosyltransferases. It is not able to add an Araf residue to a terminal Galf.
  Evidence for the pathway: curator inference (PMID:16595677)
Member: Terminal beta-(1->2)-arabinofuranosyltransferase, gene aftB (Rv3805c), UniProt O53582, EC 2.4.2.-
  Location: Membrane; Multi-pass membrane protein
  Function: Involved in the biosynthesis of the arabinogalactan (AG) region of the mycolylarabinogalactan-peptidoglycan (mAGP) complex, an essential component of the mycobacterial cell wall. Catalyzes the transfer of arabinofuranosyl (Araf) residues from the sugar donor decaprenyl-phospho-arabinose (DPA) to the arabinan domain to form terminal beta-(1->2)-linked Araf residues, which marks the end point for AG arabinan biosynthesis before decoration with mycolic acids.
Member: Alpha-(1->3)-arabinofuranosyltransferase, gene aftC (Rv2673), UniProt P9WMZ7, EC 2.4.2.47
  Adds an alpha-D-arabinofuranosyl group from trans,octacis-decaprenylphospho-beta-D-arabinofuranose at the 3-O-position of an alpha-(1->5)-arabinofuranan chain attached to a beta-(1->5)-galactofuranan chain. PMID:18627460, PMID:21595486
  Location: Cell membrane; Multi-pass membrane protein
  Function: Involved in the biosynthesis of the arabinogalactan (AG) region of the mycolylarabinogalactan-peptidoglycan (mAGP) complex, an essential component of the mycobacterial cell wall. Catalyzes the addition of an arabinofuranosyl (Araf) residue from the sugar donor decaprenyl-phospho-arabinose (DPA) on the C-3 of an alpha-(1->5)-linked Araf from the arabinan backbone of AG. It can also use (Z,Z)-farnesylphosphoryl D-arabinose (Z-FPA), and to a lesser extent (E,E,Z,Z,Z,Z)-heptaprenylphosphoryl D-arabinose (Z-HPA) and (Z)-nerylphosphoryl D-arabinose (Z-NPA) as sugar donors.
Member: Alpha-(1->3)-arabinofuranosyltransferase, gene aftD (Rv0236c), UniProt P96419, EC 2.4.2.47
  Adds an alpha-D-arabinofuranosyl group from trans,octacis-decaprenylphospho-beta-D-arabinofuranose at the 3-O-position of an alpha-(1->5)-arabinofuranan chain attached to a beta-(1->5)-galactofuranan chain.
  Location: Membrane; Multi-pass membrane protein
  Function: Involved in the biosynthesis of the arabinogalactan (AG) region of the mycolylarabinogalactan-peptidoglycan (mAGP) complex, an essential component of the mycobacterial cell wall. Catalyzes the addition of an arabinofuranosyl (Araf) residue from the sugar donor decaprenyl-phospho-arabinose (DPA) on the C-3 of an alpha-(1->5)-linked Araf from the arabinan backbone of AG.
Member: Decaprenylphosphoryl-beta-D-ribose oxidase, gene dprE1 (Rv3790), UniProt P9WJF1, EC 1.1.98.3
  trans,octa-cis-decaprenylphospho-beta-D-ribofuranose + FAD + H(+) = trans,octa-cis-decaprenylphospho-beta-D-erythro-pentofuranosid-2-ulose + FADH2 [RHEA:33899] PMID:22733761
  Regulation: Is inhibited by 8-nitro-benzothiazinones (BTZs) such as BTZ043 and PBTZ169; BTZs are a new class of antimycobacterial agents that kill M.tuberculosis in vitro, ex vivo, and in mouse models of tuberculosis (PubMed:19299584, PubMed:20828197, PubMed:22733761, PubMed:24500695). Is also inhibited by dinitrobenzamide derivatives (DNBs), which thus block formation of both cell-wall lipoarabinomannan and arabinogalactan via inhibition of decaprenyl-phospho-arabinose (DPA) synthesis; DNBs show high activity against intracellular growth of M.tuberculosis inside macrophages, including extensively drug resistant (XDR) strains (PubMed:19876393). BTZs and DNBs are suicide inhibitors that act via covalent modification of DprE1; the essential nitro group of these compounds is reduced by DprE1 to a nitroso group, which then specifically reacts with Cys-387 of DprE1 to form an irreversible semimercaptal adduct (PubMed:20828197, PubMed:22733761, PubMed:24500695). Many other compounds with diverse scaffolds were found to act as either covalent (e.g. nitroquinoxalines, nitroimidazoles) or non-covalent (e.g. the benzothiazole derivative TCA1, the 2-carboxyquinoxaline Ty38C, 8-pyrrole-benzothiazinones, 1,4-azaindoles, pyrazolopyridones, 4-aminoquinolone piperidine amides) DprE1 inhibitors (PubMed:23776209, PubMed:24215368, PubMed:24818517, PubMed:25427196, PubMed:25987616, PubMed:27666194).
  Location: Periplasm
  Function: Component of the DprE1-DprE2 complex that catalyzes the 2-step epimerization of decaprenyl-phospho-ribose (DPR) to decaprenyl-phospho-arabinose (DPA), a key precursor that serves as the arabinose donor required for the synthesis of cell-wall arabinans (PubMed:16291675, PubMed:19299584). DprE1 catalyzes the first step of epimerization, namely FAD-dependent oxidation of the C2' hydroxyl of DPR to yield the keto intermediate decaprenyl-phospho-2'-keto-D-arabinose (DPX) (PubMed:22733761). The intermediate DPX is then transferred to DprE2 subunit of the epimerase complex, most probably through a 'substrate channel' at the interface of DprE1-DprE2 complex (PubMed:25789990). Can also use farnesyl-phosphoryl-beta-D-ribofuranose (FPR) as substrate in vitro (PubMed:25427196). Appears to be essential for the growth and survival of M.tuberculosis (PubMed:12657046, PubMed:24517327).
  Function: DprE1 is a highly vulnerable and fully validated tuberculosis drug target.
  Evidence for the pathway: curator inference (PMID:16291675, PMID:24517327)
Member: Decaprenylphosphoryl-2-keto-beta-D-erythro-pentose reductase, gene dprE2 (Rv3791), UniProt P9WGS9, EC 1.1.1.333
  trans,octa-cis-decaprenylphospho-beta-D-arabinofuranose + NAD(+) = trans,octa-cis-decaprenylphospho-beta-D-erythro-pentofuranosid-2-ulose + NADH + H(+) [RHEA:33895] PMID:22733761
  Location: Periplasm
  Function: Component of the DprE1-DprE2 complex that catalyzes the 2-step epimerization of decaprenyl-phospho-ribose (DPR) to decaprenyl-phospho-arabinose (DPA), a key precursor that serves as the arabinose donor required for the synthesis of cell-wall arabinans (PubMed:16291675, PubMed:19299584). DprE1 catalyzes the first step of epimerization, namely FAD-dependent oxidation of the C2' hydroxyl of DPR to yield the keto intermediate decaprenyl-phospho-2'-keto-D-arabinose (DPX) (PubMed:22733761). The intermediate DPX is then transferred to DprE2 subunit of the epimerase complex, most probably through a 'substrate channel' at the interface of DprE1-DprE2 complex (PubMed:25789990). DprE2 then catalyzes the second step of epimerization, the NAD(+)-dependent reduction of DPX that leads to the formation of DPA (PubMed:22733761, PubMed:25789990). Appears to be essential for the growth and survival of M.tuberculosis (PubMed:12657046, PubMed:24517327).
  Evidence for the pathway: curator inference (PMID:16291675, PMID:24517327)
Member: UDP-galactopyranose mutase, gene glf (Rv3809c), UniProt P9WIQ1, EC 5.4.99.9
  UDP-alpha-D-galactose = UDP-alpha-D-galactofuranose [RHEA:24132] PMID:9692181
  Cofactors: FAD
  Evidence for the pathway: curator inference (PMID:9692181)
Member: Galactofuranosyltransferase GlfT1, gene glfT1 (Rv3782), UniProt P9WMX3, EC 2.4.1.287
  alpha-L-rhamnosyl-(1->3)-N-acetyl-alpha-D-glucosaminyl-diphospho-trans,octa-cis-decaprenol + 2 UDP-alpha-D-galactofuranose = beta-D-galactofuranosyl-(1->5)-beta-D-galactofuranosyl-(1->4)-alpha-L-rhamnosyl-(1->3)-N-acetyl-alpha-D-glucosaminyl-diphospho-trans,octa-cis-decaprenol + 2 UDP + 2 H(+) [RHEA:34379] PMID:16952951
  Location: Cell membrane. Secreted, cell wall
  Evidence for the pathway: curator inference (PMID:16952951)
Member: Galactofuranosyltransferase GlfT2, gene glfT2 (Rv3808c), UniProt O53585, EC 2.4.1.288
  beta-D-galactofuranosyl-(1->5)-beta-D-galactofuranosyl-(1->4)-alpha-L-rhamnosyl-(1->3)-N-acetyl-alpha-D-glucosaminyl-diphospho-trans,octa-cis-decaprenol + 28 UDP-alpha-D-galactofuranose = [beta-D-galactofuranosyl-(1->5)-beta-D-galactofuranosyl-(1->6)]14-beta-D-galactofuranosyl-(1->5)-beta-D-galactofuranosyl-(1->4)-alpha-L-rhamnopyranosyl-(1->3)-N-acetyl-alpha-D-glucosaminyl-diphospho-trans,octa-cis-decaprenol + 28 UDP + 28 H(+) [RHEA:34391] PMID:18055597, PMID:19571009, PMID:16704275
  Cofactors: Mn(2+), Mg(2+)
  Location: Cell membrane
  Evidence for the pathway: curator inference (PMID:11304545, PMID:16704275)
Member: Ribose-phosphate pyrophosphokinase, gene prs (Rv1017c), UniProt P9WKE3, EC 2.7.6.1
  D-ribose 5-phosphate + ATP = 5-phospho-alpha-D-ribose 1-diphosphate + AMP + H(+) [RHEA:15609] PMID:21045009, PMID:21085589, PMID:22745722
  Cofactors: Mg(2+)
  Regulation: Activated by inorganic phosphate, and to a lesser extent by sulfate ions (PubMed:21045009, PubMed:21085589). In addition to form a complex with ATP, Mg(2+) also acts as a cofactor (PubMed:21045009, PubMed:21085589). Strongly inhibited by ADP and GDP through competitive binding at the activation site and at a specific allosteric site (PubMed:21045009, PubMed:21085589, PubMed:22745722). Competitively inhibited by Ca(2+), Cu(2+) and Fe(2+) (PubMed:21045009, PubMed:21085589).
  Location: Cytoplasm
  Function: Involved in the biosynthesis of the central metabolite phospho-alpha-D-ribosyl-1-pyrophosphate (PRPP) and of the decaprenylphosphoryl-arabinose (DPA), an essential precursor for the mycobacterial cell wall biosynthesis. Catalyzes the transfer of pyrophosphoryl group from ATP to 1-hydroxyl of ribose-5-phosphate (Rib-5-P) to yield phosphoribosyl diphosphate (PRPP) and AMP. It can also use GTP, CTP and UTP as diphosphoryl donors (PubMed:22745722).
  Evidence for the pathway: experimental (PMID:21045009)
Member: Decaprenyl-phosphate N-acetylglucosaminephosphotransferase, gene wecA (Rv1302), UniProt P9WMW5, EC 2.7.8.35
  trans,octa-cis-decaprenyl phosphate + UDP-N-acetyl-alpha-D-glucosamine = N-acetyl-alpha-D-glucosaminyl-1-diphospho-trans,octa-cis-decaprenol + UMP [RHEA:34071] PMID:20637039
  Cofactors: Mg(2+), Mn(2+)
  Location: Cell membrane; Multi-pass membrane protein
  Function: Involved in the biosynthesis of the disaccharide D-N-acetylglucosamine-L-rhamnose which plays an important role in the mycobacterial cell wall as a linker connecting arabinogalactan and peptidoglycan via a phosphodiester linkage. Catalyzes the transfer of the N-acetylglucosamine-1-phosphate (GlcNAc-1P) moiety from UDP-GlcNAc onto the carrier lipid decaprenyl phosphate (C50-P), yielding GlcNAc-pyrophosphoryl-decaprenyl (GlcNAc-PP-C50).
